A KEGG BRITE hierarchy

[Lipid A]
K00677 lpxA; UDP-N-acetylglucosamine acyltransferase [EC:2.3.1.129]
K00748 lpxB; lipid-A-disaccharide synthase [EC:2.4.1.182]
K02535 lpxC; UDP-3-O-[3-hydroxymyristoyl] N-acetylglucosamine deacetylase [EC:3.5.1.108]
K16363 lpxC-fabZ; UDP-3-O-[3-hydroxymyristoyl] N-acetylglucosamine deacetylase / 3-hydroxyacyl-[acyl-carrier-protein] dehydratase [EC:3.5.1.108 4.2.1.59]
K02536 lpxD; UDP-3-O-[3-hydroxymyristoyl] glucosamine N-acyltransferase [EC:2.3.1.191]
K12977 lpxE; lipid A 1-phosphatase [EC:3.1.3.-]
K12978 lpxF; lipid A 4'-phosphatase [EC:3.1.3.-]
K23159 lpxF; lipid A 4'-phosphatase [EC:3.1.3.-]
K03269 lpxH; UDP-2,3-diacylglucosamine hydrolase [EC:3.6.1.54]
K09949 lpxI; UDP-2,3-diacylglucosamine hydrolase [EC:3.6.1.54]
K09778 lpxJ; Kdo2-lipid IVA 3' secondary acyltransferase [EC:2.3.1.-]
K00912 lpxK; tetraacyldisaccharide 4'-kinase [EC:2.7.1.130]
K02517 lpxL, htrB; Kdo2-lipid IVA lauroyltransferase/acyltransferase [EC:2.3.1.241 2.3.1.-]
K02560 lpxM, msbB; lauroyl-Kdo2-lipid IVA myristoyltransferase [EC:2.3.1.243]
K12979 lpxO; beta-hydroxylase [EC:1.14.11.-]
K12974 lpxP; KDO2-lipid IV(A) palmitoleoyltransferase [EC:2.3.1.242]
K12980 lpxQ; lipid A oxidase
K19803 lpxT; Kdo2-lipid A phosphotransferase [EC:2.7.4.29]
K09953 lpxR; lipid A 3-O-deacylase [EC:3.1.1.-]
K02527 kdtA, waaA; 3-deoxy-D-manno-octulosonic-acid transferase [EC:2.4.99.12 2.4.99.13 2.4.99.14 2.4.99.15]
K07264 arnT, pmrK; 4-amino-4-deoxy-L-arabinose transferase [EC:2.4.2.43]
K12976 pagL; lipid A 3-O-deacylase [EC:3.1.1.-]
K12973 pagP, crcA; lipid IVA palmitoyltransferase [EC:2.3.1.251]
K03760 eptA, pmrC; lipid A ethanolaminephosphotransferase [EC:2.7.8.43]
K12975 eptB; KDO II ethanolaminephosphotransferase [EC:2.7.8.42]
K23082 kdoH1; 3-deoxy-D-manno-octulosonic acid-hydrolase [EC:3.2.1.144]
K23083 kdoH2; 3-deoxy-D-manno-octulosonic acid-hydrolase
K11211 kdkA; 3-deoxy-D-manno-octulosonic acid kinase [EC:2.7.1.166]
K19715 kdnA; 8-amino-3,8-dideoxy-alpha-D-manno-octulosonate transaminase [EC:2.6.1.109]
K19714 kdnB; 3-deoxy-alpha-D-manno-octulosonate 8-oxidase [EC:1.1.3.48]
K01627 kdsA; 2-dehydro-3-deoxyphosphooctonate aldolase (KDO 8-P synthase) [EC:2.5.1.55]
K00979 kdsB; 3-deoxy-manno-octulosonate cytidylyltransferase (CMP-KDO synthetase) [EC:2.7.7.38]
K03270 kdsC; 3-deoxy-D-manno-octulosonate 8-phosphate phosphatase (KDO 8-P phosphatase) [EC:3.1.3.45]
K06041 kdsD, kpsF; arabinose-5-phosphate isomerase [EC:5.3.1.13]
K21344 rfaE1; D-glycero-beta-D-manno-heptose-7-phosphate kinase [EC:2.7.1.167]
K21345 rfaE2; D-glycero-beta-D-manno-heptose 1-phosphate adenylyltransferase [EC:2.7.7.70]
K24662 rgtD; lipid A galacturonosyltransferase RgtD [EC:2.4.1.-]
K29123 rgtE; dodecaprenyl-phosphate galacturonate synthase [EC:2.4.1.-]

[Core region]
K02840 waaB, rfaB; UDP-D-galactose:(glucosyl)LPS alpha-1,6-D-galactosyltransferase [EC:2.4.1.-]
K02841 waaC, rfaC; lipopolysaccharide heptosyltransferase I [EC:2.4.99.23]
K00713 waaD; UDP-glucose:(glucosyl)LPS alpha-1,2-glucosyltransferase [EC:2.4.1.-]
K12984 waaE, kdtX; (heptosyl)LPS beta-1,4-glucosyltransferase [EC:2.4.1.-]
K02843 waaF, rfaF; lipopolysaccharide heptosyltransferase II [EC:2.4.99.24]
K02844 waaG, rfaG; UDP-glucose:(heptosyl)LPS alpha-1,3-glucosyltransferase [EC:2.4.1.-]
K19354 waaH; heptose III glucuronosyltransferase [EC:2.4.1.-]
K24623 waaH; UDP-glucose:(glucosyl)LPS alpha-1,2-glucosyltransferase [EC:2.4.1.-]
K03278 waaI, rfaI; UDP-D-galactose:(glucosyl)LPS alpha-1,3-D-galactosyltransferase [EC:2.4.1.44]
K03279 waaJ, rfaJ; UDP-glucose:(galactosyl)LPS alpha-1,2-glucosyltransferase [EC:2.4.1.58]
K03280 waaK, rfaK; UDP-N-acetylglucosamine:(glucosyl)LPS alpha-1,2-N-acetylglucosaminyltransferase [EC:2.4.1.56]
K02847 waaL, rfaL; O-antigen ligase [EC:2.4.99.26]
K03275 waaO, rfaI; UDP-glucose:(glucosyl)LPS alpha-1,3-glucosyltransferase [EC:2.4.1.-]
K02848 waaP, rfaP; lipopolysaccharide core heptose(I) kinase [EC:2.7.1.235]
K02849 waaQ, rfaQ; lipopolysaccharide heptosyltransferase III [EC:2.4.99.25]
K03276 waaR, waaT, rfaJ; UDP-glucose/galactose:(glucosyl)LPS alpha-1,2-glucosyl/galactosyltransferase [EC:2.4.1.-]
K12986 waaS, rfaS; 1,5-rhamnosyltransferase [EC:2.4.1.-]
K03277 waaU, rfaK; heptosyltransferase IV [EC:2.4.-.-]
K12983 waaV; UDP-glucose:(glucosyl)LPS beta-1,3-glucosyltransferase [EC:2.4.1.-]
K12985 waaW; (galactosyl)LPS 1,2-glucosyltransferase [EC:2.4.1.-]
K23067 waaX; beta-1,4-galactosyltransferase
K02850 waaY, rfaY; heptose II phosphotransferase [EC:2.7.1.-]
K12981 waaZ, rfaZ; KDO transferase III [EC:2.4.99.-]
K23160 wabB, rfbU; GlcNAc transferase
K19353 eptC; heptose-I-phosphate ethanolaminephosphotransferase [EC:2.7.8.-]
K12982 opsX; heptosyltransferase I [EC:2.4.-.-]
K23084 rgtA; lipopolysaccharide core galacturonosyltransferase RgtA [EC:2.4.1.-]
K23085 rgtB; lipopolysaccharide core galacturonosyltransferase RgtB [EC:2.4.1.-]
K24661 rgtC; lipopolysaccharide core galacturonosyltransferase RgtC [EC:2.4.1.-]
K29123 rgtE; dodecaprenyl-phosphate galacturonate synthase [EC:2.4.1.-]
K12987 migA; alpha-1,6-rhamnosyltransferase [EC:2.4.1.-]
K12988 wapR; alpha-1,3-rhamnosyltransferase [EC:2.4.1.-]
K12989 lpcC; mannosyltransferase [EC:2.4.1.-]
K03271 gmhA, lpcA; D-sedoheptulose 7-phosphate isomerase [EC:5.3.1.28]
K03273 gmhB; D-glycero-D-manno-heptose 1,7-bisphosphate phosphatase [EC:3.1.3.82 3.1.3.83]
K03272 gmhC, hldE, waaE, rfaE; D-beta-D-heptose 7-phosphate kinase / D-beta-D-heptose 1-phosphate adenosyltransferase [EC:2.7.1.167 2.7.7.70]
K03274 gmhD, rfaD; ADP-L-glycero-D-manno-heptose 6-epimerase [EC:5.1.3.20]

[O-antigen repeat unit]
K23201 wbaC; O17/O44/073/077/0106-antigen biosynthesis mannosyltransferase
K23202 wbaD; O17/O44/073/077/0106-antigen biosynthesis mannosyltransferase
K23197 wbbA; O7-antigen biosynthesis N-acetylviosaminyltransferase
K23198 wbbB; O7-antigen biosynthesis rhamnosyltransferase
K23199 wbbC; O7-antigen biosynthesis mannosyltransferase
K18788 wbbD; UDP-Gal:alpha-D-GlcNAc-diphosphoundecaprenol beta-1,3-galactosyltransferase [EC:2.4.1.303]
K23072 wbbI; O16-antigen biosynthesis beta-1,6-galactofuranosyltransferase [EC:2.4.1.-]
K08280 wbbJ; lipopolysaccharide O-acetyltransferase [EC:2.3.1.-]
K23073 wbbK; O16-antigen biosynthesis glucosyltransferase
K12993 wbdA, mtfA; O-antigen biosynthesis alpha-1,2-mannosyltransferase [EC:2.4.1.371 2.4.1.-]
K12994 wbdB, mtfB; O-antigen biosynthesis alpha-1,3-mannosyltransferase [EC:2.4.1.349 2.4.1.-]
K12995 wbdC, mtfC; O-antigen biosynthesis alpha-1,3-mannosyltransferase [EC:2.4.1.348 2.4.1.-]
K18827 wbdD; O-antigen chain-terminating bifunctional methyltransferase/kinase [EC:2.1.1.- 2.1.1.294 2.7.1.181]
K24658 wbdA; O-antigen biosynthesis alpha-1,2-mannosyltransferase [EC:2.4.1.371 2.4.1.-]
K24659 wbdD; O-antigen chain-terminating methyltransferase [EC:2.1.1.-]
K23104 wbdH; O111-antigen biosynthesis galactosyltransferase
K23105 wbdL; O111-antigen biosynthesis colitosyltransferase [EC:2.4.1.-]
K24649 wbdM; O111-antigen biosynthesis glucosyltransferase
K23130 wbdN; O157-antigen biosynthesis beta-1,3-glucosyltransferase
K23131 wbdO; O157-antigen biosynthesis glycosyltransferase
K23132 wbdP; O157-antigen biosynthesis glycosyltransferase
K21586 wbgM; O55-antigen biosynthesis alpha-1,3-galactosyltransferase
K20883 wbgN; O55-antigen biosynthesis alpha-1,2-colitosyltransferase [EC:2.4.1.341]
K23230 wbgO; O55-antigen biosynthesis beta-1,3-galactosyltransferase
K23229 wbgP; O55-antigen biosynthesis glycosyltransferase
K21365 wbnH, wbiN; O86/O127-antigen biosynthesis alpha-1,3-N-acetylgalactosaminyltransferase [EC:2.4.1.306]
K21368 wbnI; O86-antigen biosynthesis alpha-1,3-galactosyltransferase [EC:2.4.1.309]
K21366 wbnJ, wbiP; O86/O127-antigen biosynthesis beta-1,3-galactosyltransferase [EC:2.4.1.122 2.4.1.-]
K21367 wbnK, wbiQ; O86/O127-antigen biosynthesis alpha-1,2-fucosyltransferase [EC:2.4.1.308 2.4.1.-]
K13007 wbpL; glycosyltransferase WbpL [EC:2.4.1.-]
K24655 wbpX; O-antigen biosynthesis alpha-1,2-rhamnosyltransferase [EC:2.4.1.-]
K24656 wbpY; O-antigen biosynthesis alpha-1,3-rhamnosyltransferase [EC:2.4.1.-]
K24657 wbpZ; O-antigen biosynthesis rhamnosyltransferase [EC:2.4.1.-]
K23190 wbuA; O26-antigen biosynthesis rhamnosyltransferase
K23189 wbuB; O26/O145-antigen biosynthesis N-acetyl-L-fucosamine transferase
K23191 wbuW; O145-antigen biosynthesis Neu5Ac transferase
K23249 wbwA; O104-antigen biosynthesis alpha-2,3-NeuNAc transferase
K23250 wbwB; O104-antigen biosynthesis alpha-1,4-galactosyltransferase
K23251 wbwC; O104-antigen biosynthesis beta-1,3-galactosyltransferase
K26075 wckD; O104-antigen biosynthesis O-acyltransferase
K24654 wclR; O3-antigen biosynthesis alpha-1,3-galactosyltransferase [EC:2.4.1.343]
K24906 wekT; O18-antigen biosynthesis rhamnosyltransferase
K23103 wekU; O18-antigen biosynthesis glycosyltransferase [EC:2.4.1.-]
K23101 wekV; O18-antigen biosynthesis glucosyltransferase
K23102 wekW; O18-antigen biosynthesis alpha-1,3-galactosyltransferase [EC:2.4.1.-]
K21363 wfaP, wfgD; UDP-Glc:alpha-D-GlcNAc-glucosaminyl-diphosphoundecaprenol beta-1,3-glucosyltransferase [EC:2.4.1.305]
K26072 wejN; O78-antigen biosynthesis glycosyltransferase
K26073 wejO; O78-antigen biosynthesis glycosyltransferase
K26074 wejQ; O78-antigen biosynthesis glycosyltransferase
K20444 rfbC; O-antigen biosynthesis protein [EC:2.4.1.-]
K12990 rfbF, rhlC; rhamnosyltransferase [EC:2.4.1.-]
K12991 rfbG; rhamnosyltransferase [EC:2.4.1.-]
K25194 rfbL, wbaL; O-antigen biosynthesis O-acetyltransferase [EC:2.3.1.303]
K12992 rfbN, wbaN; O-antigen biosynthesis alpha-1,3-rhamnosyltransferase [EC:2.4.1.377]
K25200 rfbO, wbaO; O-antigen biosynthesis beta-1,4-mannosyltransferase [EC:2.4.1.383]
K25198 rfbQ, wbaQ; O-antigen biosynthesis alpha-1,2-rahmnosyltransferase [EC:2.4.1.381]
K25199 rfbR, wbaR; O-antigen biosynthesis alpha-1,3-abequosyltransferase [EC:2.4.1.382]
K25195 rfbU, wbaU; O-antigen biosynthesis alpha-1,4-mannosyltransferase [EC:2.4.1.378]
K13005 rfbV, wbaV; O-antigen biosynthesis alpha-1,3-abequosyltransferase [EC:2.4.1.60]
K25197 rfbW, wbaW; O-antigen biosynthesis alpha-1,2-mannosyltransferase [EC:2.4.1.380]
K25196 rfbZ, wbaZ; O-antigen biosynthesis alpha-1,3-mannosyltransferase [EC:2.4.1.379]
K12996 rgpA; rhamnosyltransferase [EC:2.4.1.-]
K12997 rgpB; rhamnosyltransferase [EC:2.4.1.-]
K12998 rgpE; glucosyltransferase [EC:2.4.1.-]
K07272 rgpF; rhamnosyltransferase [EC:2.4.1.-]
K13004 wbtD; galacturonosyltransferase WbtD [EC:2.4.1.-]
K13003 wbtG; glycosyltransferase WbtG [EC:2.4.1.-]
K24673 wbyI; glycosyltransferase [EC:2.4.1.-]
K13000 wbyJ; mannosyltransferase [EC:2.4.1.-]
K13001 wbyK; mannosyltransferase [EC:2.4.1.-]
K13002 wbyL; glycosyltransferase [EC:2.4.1.-]
K18799 wzxB, rfbX; O-antigen flippase
K13008 rfc, wbbH, wzyB; O-antigen polymerase [EC:2.4.99.27]
K26859 rfc; O-antigen polymerase [EC:2.4.99.27]
K02853 wzyE, rffT; enterobacterial common antigen polymerase [EC:2.4.99.27]
K13009 wzy; O-antigen polymerase [EC:2.4.99.27]
K26858 wzy; O-antigen polymerase [EC:2.4.99.27]
K05789 wzzB; chain length determinant protein (polysaccharide antigen chain regulator)
K21364 wfeD; UDP-Gal:alpha-D-GlcNAc-diphosphoundecaprenol beta-1,4-galactosyltransferase [EC:2.4.1.304]
K20534 gtrB; polyisoprenyl-phosphate glycosyltransferase [EC:2.4.-.-]
K00996 rfbP; undecaprenyl-phosphate galactose phosphotransferase [EC:2.7.8.6]
K02851 wecA, tagO, rfe; UDP-GlcNAc:undecaprenyl-phosphate/decaprenyl-phosphate GlcNAc-1-phosphate transferase [EC:2.7.8.33 2.7.8.35]
K21303 wecP; UDP-GalNAc:undecaprenyl-phosphate GalNAc-1-phosphate transferase [EC:2.7.8.40]
K19997 gnu; GlcNAc-P-P-Und epimerase [EC:5.1.3.26]

[Others]
K12999 rgpI; glucosyltransferase [EC:2.4.1.-]
K13011 wbqL; O-antigen biosynthesis protein WbqL
K13012 wbqP; O-antigen biosynthesis protein WbqP
K13006 wbqR; UDP-perosamine 4-acetyltransferase [EC:2.3.1.-]
K13013 wbqV; O-antigen biosynthesis protein WbqV

Name of this hierarchy: Lipopolysaccharide Biosynthesis Proteins
KEGG BRITE hierarchy ko01005
